Pathway figure: NFKB pathway activation via death receptor signaling
Paper: Combined modality therapy with TRAIL or agonistic death receptor antibodies. Hope M Amm, et al. Cancer Biol Ther. 2011 Mar 1;11(5):431-449. PMC3087899, Figure 6
Candidate Homo sapiens genes, from OCR of the figure and alias matching: FADD, TRADD, TRAF2, 108348016, TRAF1, XIAP, TNF

Caption: NFκB pathway activation via death receptor signaling. TRAIL has been reported to induce the canonical NFκB signaling pathway, which involves the inactivation of IκB subunits by the IKK complex to release active NFκB homodimers or heterodimers. Generally, these active NFκB dimers translocate to the nucleus and induce gene transcription. NFκB may have different functions depending on the NFκB subunits present and their binding partners. Chen et al. reported the p65 subunit to be anti-apoptotic and cRel to be pro-apoptotic.
